MNXR202735: reaction in the MetaNetX namespace

Reaction: 13-cis-retinol (MNXM1363774) + a fatty acyl-CoA (MNXM1371183) = 13-cis-retinyl ester (MNXM1561273) + CoA (MNXM727276)
Not balanced or not checked.
Compounds:
- 13-cis-retinol (MNXM1363774; chebi:45479), C20H30O, charge 0, SMILES CC1=C(/C=C/C(C)=C/C=C/C(C)=C\CO)C(C)(C)CCC1
- a fatty acyl-CoA (MNXM1371183; chebi:77636), C22H31N7O17P3S*, charge -4, SMILES [*]C(=O)SCCNC(=O)CCNC(=O)[C@H](O)C(C)(C)COP(=O)([O-])OP(=O)([O-])OC[C@H]1O[C@@H](N2C=NC3=C2N=CN=C3N)[C@H](O)[C@@H]1OP(=O)([O-])[O-]
- 13-cis-retinyl ester (MNXM1561273; chebi:195359), C21H29O2*, charge 0, SMILES [*]C(=O)OC/C=C(C)\C=C\C=C(C)\C=C\C1=C(C)CCCC1(C)C
- CoA (MNXM727276; chebi:57287), C21H32N7O16P3S, charge -4, SMILES CC(C)(COP(=O)([O-])OP(=O)([O-])OC[C@H]1O[C@@H](N2C=NC3=C2N=CN=C3N)[C@H](O)[C@@H]1OP(=O)([O-])[O-])[C@@H](O)C(=O)NCCC(=O)NCCS

The same reaction in each source database:
- Rhea 77771: 13-cis-retinol + a fatty acyl-CoA = 13-cis-retinyl ester + CoA
